Reaction: trans-2-C24-CoA + NADPH = NADP(+) + C24-CoA
Not balanced or not checked.
Compounds:
- trans-2-C24-CoA (MNXM13077; seedM:cpd16840)
- NADPH (MNXM738702; chebi:57783), C21H26N7O17P3, charge -4, SMILES NC(=O)C1=CN([C@@H]2O[C@H](COP(=O)([O-])OP(=O)([O-])OC[C@H]3O[C@@H](N4C=NC5=C4N=CN=C5N)[C@H](OP(=O)([O-])[O-])[C@@H]3O)[C@@H](O)[C@H]2O)C=CC1
- NADP(+) (MNXM5; chebi:58349), C21H25N7O17P3, charge -3, SMILES NC(=O)C1=CC=C[N+]([C@@H]2O[C@H](COP(=O)([O-])OP(=O)([O-])OC[C@H]3O[C@@H](N4C=NC5=C4N=CN=C5N)[C@H](OP(=O)([O-])[O-])[C@@H]3O)[C@@H](O)[C@H]2O)=C1
- C24-CoA (MNXM7142; seedM:cpd16798)

The same reaction in each source database:
- ModelSEED: NADPH + H+ + trans-2-C24-CoA = NADP + C24-CoA

Names: Enoyl reductase TSC13; TSC13_6

Source identifiers: ModelSEED rxn13104
MetaNetX MNXR137359
